Relations of Homo sapiens RPS26P50 in Comparative Toxicogenomics Database, through Pathway Commons

RPS26P50 is affected by chloropicrin [PMID 26352163].